Golgi Cisternae Pericentriolar Stack Reorganization
Signed pathway graph from Reactome. Organism: Homo sapiens.

PLK1 activates or gives rise to (+) GORASP1

Genes (2): GORASP1, PLK1